HK2
Type: protein
Organism: Homo sapiens
Identifier: P52789
Protein name: Hexokinase-2

Curated causal relations that act on it:
FLT3 (Receptor-type tyrosine-protein kinase FLT3) up-regulates the activity of HK2 (indirect).
  Evidence (PMID 28194038; Homo sapiens, acute lymphoblastic leukemia cell line): FLT3/ITD causes a significant increase in aerobic glycolysis through AKT-mediated upregulation of mitochondrial hexokinase (HK2), and renders the leukemia cells highly dependent on glycolysis and sensitive to pharmacological inhibition of glycolytic activity

glucose (chemical) stabilizes HK2.
  Evidence (PMID 26323688; Homo sapiens, ES-2 cell): Consistently, treatment of cells with 2-deoxy-d-glucose (2DG), which completely inhibits glucose metabolism, leads to HK2 degradation and cell death in combination with C43

AKT (protein family: AKT1, AKT2, AKT3) up-regulates the activity of HK2 by phosphorylation at Thr473 (QHRARQKtLEHLQLS).
  Evidence (PMID 31435020; Homo sapiens, nasopharyngeal carcinoma cell): K63-linked ubiquitination enhances the interaction between Akt and HK2 and eventually increases HK2 phosphorylation on Thr473 and mitochondrial localization
  Evidence (PMID 25323588; Homo sapiens, cardiomyocyte cell line): Hexokinase II is phosphorylated by Akt leading to increased mitochondrial binding and mitochondrial protection.We found that Akt, activated by receptor agonists, translocates to mitochondria and phosphorylates HK-II at Thr473, a critical step in Akt-mediated mitoHK-II increase and protection in cardiomyocytes

AKT1 (RAC-alpha serine/threonine-protein kinase) up-regulates the activity of HK2 by phosphorylation at Thr473 (QHRARQKtLEHLQLS).
  Evidence (PMID 31435020; Homo sapiens, nasopharyngeal carcinoma cell): K63-linked ubiquitination enhances the interaction between Akt and HK2 and eventually increases HK2 phosphorylation on Thr473 and mitochondrial localization

SRC (Proto-oncogene tyrosine-protein kinase Src) up-regulates the activity of HK2 by phosphorylation.
  Evidence (PMID 28054552; Homo sapiens): Here we find that c-Src can interact with and phosphorylate hexokinases HK1 and HK2, the rate limiting enzymes in glycolysis. Moreover, c-Src could efficiently stimulate the catalytic activities of HK1 and HK2, but failed to stimulate their corresponding mutants (XREF_FIG and XREF_SUPPLEMENTARY).

BACH1 (Transcription regulator protein BACH1) up-regulates the quantity of HK2 by transcriptional regulation.
  Evidence (PMID 31257027; Homo sapiens): BACH1 activates transcription of Hexokinase 2 and Gapdh and increases glucose uptake, glycolysis rates, and lactate secretion, thereby stimulating glycolysis-dependent metastasis of mouse and human lung cancer cells.

HIF-1 complex (complex: ARNT, HIF1A) increases the expression of HK2 by transcriptional regulation.
  Evidence (PMID 27692180; Homo sapiens): HIF-1 promotes glycolysis by transcriptionally upregulating GLUT1, GLUT3, HK1, and HK2. HIF-1 also suppresses oxidative phosphorylation by the upregulation of gene expression of BNIP3, BNIP3L, LDHA, and PDK1. In addition, HIF-1 can inhibit apoptosis by suppressing the expression of BID.

MYC (Myc proto-oncogene protein) up-regulates the quantity of HK2 by transcriptional regulation.
  Evidence (PMID 17785433; Homo sapiens): Here, using the P493-6 Burkitt's lymphoma model with an inducible MYC, we demonstrate that HIF-1 cooperates with dysregulated c-Myc to promote glycolysis by induction of hexokinase 2, which catalyzes the first step of glycolysis, and pyruvate dehydrogenase kinase 1, which inactivates pyruvate dehydrogenase and diminishes mitochondrial respiration.

Chaperone-mediated autophagy (phenotype) destabilizes HK2.
  Evidence (PMID 26323688; Homo sapiens, ES-2 cell): Our proteome analysis revealed that HK2 is a CMA substrate and that its degradation by CMA is regulated by glucose availability.

TP53 (Cellular tumor antigen p53) represses the expression of HK2 by transcriptional regulation.
  Evidence (PMID 27692180; Homo sapiens): P53 regulates basal expression of AIF and SCO2 and facilitates oxidative phosphorylation. The expression of GLUT1, GLUT4, and HK2 is negatively regulated by p53, whereas TIGAR expression is induced by p53. The net result of p53-mediated regulation of these glycolytic enzymes is the suppression of glycolysis. In addition, p53 directly binds and inhibits G6PD activity and downregulates the pentose phosphate pathway.

TRAF6 (TNF receptor-associated factor 6) down-regulates the quantity of HK2 by ubiquitination.
  Evidence (PMID 28980855; Homo sapiens, HEK-293 cell): The Lys63-linked ubiquitination of HK2 catalyzed by the E3 ligase TRAF6 was critical for the subsequent recognition of HK2 by the autophagy receptor protein SQSTM1/p62 for the process of selective autophagic degradation.